MNXR193019: 7-hydroxymethyl chlorophyll a reductase

Reaction: 71-hydroxychlorophyll a2 (MNXM1132296) + 2 a reduced ferredoxin [iron-sulfur] cluster (MNXM169) + 2 H(+) (MNXM1) = chlorophyll a2 (MNXM166109) + 2 an oxidized ferredoxin [iron-sulfur] cluster (MNXM178) + H2O (WATER)
Mass and charge balanced.
Compounds:
- 71-hydroxychlorophyll a2 (MNXM1132296; metacycM:CPD-22997), C55H69MgN4O6, charge -1, SMILES C=CC1=C(CO)/C2=C/C3=C(C=C)C(C)=C4/C=C5\N=C(C6=C7C(=C(C)/C(=C/C1=N2)N7[Mg]N43)C(=O)[C-]6C(=O)OC)[C@@H](CCC(=O)OC/C=C(\C)CCC[C@H](C)CCC[C@H](C)CCCC(C)C)[C@@H]5C
- a reduced ferredoxin [iron-sulfur] cluster (MNXM169; metacycM:Reduced-ferredoxins), Fe2S2*8, charge 1, SMILES [*][*][Fe+2]1([*][*])[S-2][Fe+3]([*][*])([*][*])[S-2]1
- H(+) (MNXM1; mnx:PROTON), H, charge 1, SMILES [H+]
- chlorophyll a2 (MNXM166109; metacycM:CPD-18905), C55H69MgN4O5, charge -1, SMILES C=CC1=C(C)C2=CC3=C(C=C)C(C)=C4C=C5[C@@H](C)[C@H](CCC(=O)OC/C=C(\C)CCC[C@H](C)CCC[C@H](C)CCCC(C)C)C6=N5~[Mg]5(N43)N3C(=CC1=N2~5)C(C)=C1C(=O)[C-](C(=O)OC)C6=C13
- an oxidized ferredoxin [iron-sulfur] cluster (MNXM178; metacycM:Oxidized-ferredoxins), Fe2S2*8, charge 2, SMILES [*][*][Fe+3]1([*][*])[S-2][Fe+3]([*][*])([*][*])[S-2]1
- H2O (WATER; mnx:WATER), H2O, charge 0, SMILES [H]O[H]
EC numbers: 1.17.7.2 (7-hydroxymethyl chlorophyll a reductase)

The same reaction in each source database:
- MetaCyc RXN-21293: chlorophyll a2 + 2 an oxidized ferredoxin [iron-sulfur] cluster + H2O <=> 71-hydroxychlorophyll a2 + 2 a reduced ferredoxin [iron-sulfur] cluster + 2 H+
